Relations of Homo sapiens CBY1 in PhosphoSitePlus, through Pathway Commons

CBY1 has its phosphorylation controlled by AKT1 [PMID 18573912, 20363803, 21983960, 22424773, 22496350, 22617229 and 10 more]; AKT2 [PMID 18573912, 20363803, 21983960, 22424773, 22496350, 22617229 and 10 more].